Sco-GEM: tRNA charging
Organism: Streptomyces coelicolor A3(2)
20 reactions and 27 genes.
The model file names no subsystems; reactions are grouped by the subsystem or pathway that their identifiers have in BiGG, VMH, KEGG or MetaCyc, so a group may be only a fragment of its pathway.

1. Alanyl-tRNA synthetase (ALATRS), EC 6.1.1.7
   L-Alanine + ATP + tRNA(Ala) → L-Alanyl-tRNA(Ala) + AMP + Diphosphate  (cytoplasm)
   Genes: alaS
   KEGG R03038; MetaNetX MNXR95701, MNXR107903

2. Arginyl-tRNA synthetase (ARGTRS), EC 6.1.1.19
   L-Arginine + ATP + tRNA(Arg) → AMP + L-Arginyl-tRNA(Arg) + Diphosphate  (cytoplasm)
   Genes: argS or SCBAC5H2.21
   KEGG R03646; MetaNetX MNXR95950

3. Asparaginyl-tRNA synthetase (ASNTRS), EC 6.1.1.22
   L-Asparagine + ATP + tRNA(Asn) → AMP + L-Asparaginyl-tRNA(Asn) + Diphosphate  (cytoplasm)
   KEGG R03648; MetaNetX MNXR96064

4. Aspartyl-tRNA synthetase (ASPTRS), EC 6.1.1.12
   L-Aspartate + ATP + tRNA(Asp) → AMP + L-Aspartyl-tRNA(Asp) + Diphosphate  (cytoplasm)
   Genes: aspS
   KEGG R05577; MetaNetX MNXR115727, MNXR96101

5. Cysteinyl-tRNA synthetase (CYSTRS), EC 6.1.1.16
   ATP + L-Cysteine + tRNA(Cys) → AMP + L-Cysteinyl-tRNA(Cys) + Diphosphate  (cytoplasm)
   Genes: cysS
   KEGG R03650; MetaNetX MNXR115795, MNXR97018

6. Glutaminyl-tRNA synthetase (GLNTRS), EC 6.1.1.18
   ATP + L-Glutamine + tRNA(Gln) → AMP + L-Glutaminyl-tRNA(Gln) + Diphosphate  (cytoplasm)
   Genes: gltX
   KEGG R03652; MetaNetX MNXR115929, MNXR100257

7. Glycyl-tRNA synthetase (GLYTRS), EC 6.1.1.14
   ATP + Glycine + tRNA(Gly) → AMP + Glycyl-tRNA(Gly) + Diphosphate  (cytoplasm)
   Genes: SCO2504
   KEGG R03654; MetaNetX MNXR100365

8. Histidyl-tRNA synthetase (HISTRS), EC 6.1.1.21
   ATP + L-Histidine + tRNA(His) → AMP + L-Histidyl-tRNA(His) + Diphosphate  (cytoplasm)
   Genes: hisS
   KEGG R03655; MetaNetX MNXR100643

9. Isoleucyl-tRNA synthetase (ILETRS), EC 6.1.1.5
   ATP + L-Isoleucine + tRNA(Ile) → AMP + L-Isoleucyl-tRNA(Ile) + Diphosphate  (cytoplasm)
   Genes: ileS
   KEGG R03656; MetaNetX MNXR100820

10. Leucyl-tRNA synthetase (LEUTRS), EC 6.1.1.4
   ATP + L-Leucine + tRNA(Leu) → AMP + L-Leucyl-tRNA(Leu) + Diphosphate  (cytoplasm)
   Genes: leuS
   KEGG R03657; MetaNetX MNXR101053

11. Lysyl-tRNA synthetase (LYSTRS), EC 6.1.1.6
   ATP + L-Lysine + tRNA(Lys) → AMP + L-Lysine-tRNA (Lys) + Diphosphate  (cytoplasm)
   Genes: lysK or SCE9.04 or SC3C8.03c
   KEGG R03658; MetaNetX MNXR101264

12. Methionyl-tRNA synthetase (METTRS), EC 6.1.1.10
   ATP + L-Methionine + tRNA(Met) → AMP + L-Methionyl-tRNA (Met) + Diphosphate  (cytoplasm)
   Genes: SCH63.39 or SC9B5.03
   KEGG R03659; MetaNetX MNXR101488

13. Methionyl-tRNA formyltransferase (FMETTRS), EC 2.1.2.9
   10-Formyltetrahydrofolate + L-Methionyl-tRNA (Met) → N-Formylmethionyl-tRNA + H+ + 5,6,7,8-Tetrahydrofolate  (cytoplasm)
   Genes: SCO0499 or fmt
   KEGG R03940; MetaNetX MNXR139232, MNXR99604

14. Phenylalanyl-tRNA synthetase (PHETRS), EC 6.1.1.20
   ATP + L-Phenylalanine + tRNA(Phe) → AMP + L-Phenylalanyl-tRNA(Phe) + Diphosphate  (cytoplasm)
   Genes: pheT and pheS
   KEGG R03660; MetaNetX MNXR102634

15. Prolyl-tRNA synthetase (PROTRS), EC 6.1.1.15
   ATP + L-Proline + tRNA(Pro) → AMP + Diphosphate + L-Prolyl-tRNA(Pro)  (cytoplasm)
   Genes: SCO5699
   KEGG R03661; MetaNetX MNXR103208

16. Seryl-tRNA synthetase (SERTRS), EC 6.1.1.11
   ATP + L-Serine + tRNA(Ser) → AMP + Diphosphate + L-Seryl-tRNA(Ser)  (cytoplasm)
   Genes: SCO3961
   KEGG R03662; MetaNetX MNXR104350, MNXR123879

17. Threonyl-tRNA synthetase (THRTRS), EC 6.1.1.3
   ATP + L-Threonine + tRNA(Thr) → AMP + Diphosphate + L-Threonyl-tRNA(Thr)  (cytoplasm)
   Genes: thrS or SCH63.25
   KEGG R03663; MetaNetX MNXR104848

18. Tryptophanyl-tRNA synthetase (TRPTRS), EC 6.1.1.2
   ATP + tRNA(Trp) + L-Tryptophan → AMP + Diphosphate + L-Tryptophanyl-tRNA(Trp)  (cytoplasm)
   Genes: SCO3334 or SCO4839
   KEGG R03664; MetaNetX MNXR104948

19. tyrosyl-tRNA synthetase (TYRTRS), EC 6.1.1.1
   ATP + tRNA(Tyr) + L-Tyrosine → AMP + Diphosphate + L-Tyrosyl-tRNA(Tyr)  (cytoplasm)
   Genes: tyrS
   KEGG R02918; MetaNetX MNXR105001

20. Valyl-tRNA synthetase (VALTRS), EC 6.1.1.9
   ATP + tRNA(Val) + L-Valine → AMP + Diphosphate + L-Valyl-tRNA(Val)  (cytoplasm)
   Genes: valS
   KEGG R03665; MetaNetX MNXR105186